An enzyme

This enzyme is Transferred to 1.13.11.11.
EC 1.11.1.4
Class: Oxidoreductases > Acting on a peroxide as acceptor > Peroxidases

[Comment]
Transferred entry: now EC 1.13.11.11 tryptophan 2,3-dioxygenase

[History]
EC 1.11.1.4 created 1961, deleted 1964, reinstated 1965 as EC 1.13.1.12, deleted 1972
